MNXR119389: reaction in the MetaNetX namespace

Reaction: toluquinol + an oxidized flavin + H2O = 3-methylphenol + a reduced flavin + O2
Not balanced or not checked.
EC numbers: 1.14.14

The same reaction in each source database:
- MetaCyc RXN-15472: 3-methylphenol + a reduced [NADPH-hemoprotein reductase] + dioxygen => toluquinol + an oxidized [NADPH-hemoprotein reductase] + H2O
